# FOXA2 (forkhead box A2)

Organism: Homo sapiens
Source: OmniPath curated transcription factor targets

Targets, with the resources that list them (469):
- A2M: ENCODE-proximal
- ABCA1: CollecTRI, DoRothEA, ExTRI, TRRUST; PMID 24807696
- ACE: ENCODE-distal
- ACP1: ENCODE-proximal
- ACSL5: ENCODE-proximal
- ACSM3: ENCODE-distal
- ADAMTS3: ENCODE-distal
- ADD2: ENCODE-distal
- ADGRG6: DoRothEA, ENCODE-proximal, ReMap
- AFP: CollecTRI, ENCODE-proximal, GEREDB; PMID 18666263
- AGPS: ENCODE-proximal
- AGR2: ARACNe-GTEx, CollecTRI, DoRothEA, GEREDB, TRRUST; PMID 16222343, 20048076
- AHCY: ENCODE-proximal
- AHSG: CollecTRI, ENCODE-proximal, ExTRI, SIGNOR; PMID 16595698
- AIG1: ENCODE-distal
- AJUBA: ENCODE-proximal
- AKAP1: ENCODE-proximal
- ALDH1A2 (aldehyde dehydrogenase 1 family member A2): DoRothEA, ENCODE-distal, ReMap
- AMBP: ENCODE-proximal
- ANAPC1: ENCODE-distal
- ANG: ENCODE-proximal
- AP4S1: ENCODE-proximal
- APOA1: CollecTRI, DoRothEA, DoRothEA-A, ENCODE-proximal, ExTRI, ORegAnno, TFe, TRRUST; PMID 12107072, 21653803, 23293065, 7961760
- APOA2: ENCODE-proximal
- APOB: CollecTRI, ENCODE-proximal, ExTRI; PMID 11244563
- APOC3: ENCODE-proximal
- APOH: ENCODE-proximal
- APOL4: ENCODE-distal
- APOM: CollecTRI, ENCODE-proximal, GEREDB; PMID 18381283
- ARHGEF28: DoRothEA, ENCODE-proximal, ReMap
- ARL4A (ARF like GTPase 4A): ENCODE-distal
- ARSB: ENCODE-proximal
- ASAH2: ENCODE-distal
- ASH2L (ASH2 like, histone lysine methyltransferase complex subunit): ENCODE-distal
- ATAD2: ENCODE-distal, ENCODE-proximal
- ATF6: ENCODE-proximal
- ATP2B1: DoRothEA, ENCODE-distal, ReMap
- AXIN2: ENCODE-proximal
- B3GALT1 (beta-1,3-galactosyltransferase 1): ENCODE-proximal
- BAHCC1: ENCODE-proximal
- BCAS1 (brain enriched myelin associated protein 1): ENCODE-proximal
- BCL2L1: ENCODE-proximal
- BCL6: ENCODE-proximal
- BDH1: ENCODE-proximal
- BIRC6: ENCODE-distal
- BPIFB2 (BPI fold containing family B member 2): ENCODE-proximal
- BRCA1: ENCODE-distal
- BSCL2: ENCODE-distal
- BUB1: ENCODE-distal
- C2: ENCODE-proximal
- C4BPB: ENCODE-proximal
- C8B: ENCODE-proximal
- CALD1 (caldesmon 1): DoRothEA, ENCODE-proximal, ReMap
- CARS1: ENCODE-distal
- CBFA2T2: ENCODE-proximal
- CCDC6: ENCODE-distal
- CCL16: ENCODE-proximal
- CCL20: ENCODE-proximal
- CCN2: ENCODE-proximal
- CD302: ENCODE-proximal
- CD7: ENCODE-distal
- CDC42BPA: DoRothEA, ENCODE-distal, ReMap
- CDH1: ARACNe-GTEx, CollecTRI, DoRothEA, ENCODE-distal, ENCODE-proximal, ExTRI, GEREDB, TRRUST; PMID 20160041
- CDH23 (cadherin related 23): ENCODE-distal
- CDK12: ENCODE-proximal
- CDKN1A: CollecTRI, ENCODE-proximal, Pavlidis2021; PMID 26093302
- CDS2: ENCODE-distal
- CEBPA: CollecTRI, DoRothEA, ExTRI, HTRI, HTRIdb, NTNU.Curated; PMID 19074951
- CFAP161: ENCODE-distal
- CFB: ENCODE-proximal
- CFLAR: ENCODE-proximal
- CFTR: ARACNe-GTEx, CollecTRI, DoRothEA, TRRUST; PMID 24440874
- CHST10: ENCODE-distal
- CIAO1: ENCODE-proximal
- CITED2: CollecTRI, ENCODE-proximal, Pavlidis2021; PMID 26093302
- CLASP1: ENCODE-distal
- CLASP2: ENCODE-distal
- CLIC1: ENCODE-proximal
- CLTC: ENCODE-distal
- CMBL: ENCODE-distal
- CNOT1: ENCODE-distal
- CNST: ENCODE-distal
- COG1: ENCODE-proximal
- COL18A1 (collagen type XVIII alpha 1 chain): CollecTRI, DoRothEA, TRRUST; PMID 11093745
- CP: ENCODE-proximal
- CPED1: ENCODE-distal
- CPSF4L: ENCODE-proximal
- CRAMP1 (cramped chromatin regulator 1): ENCODE-distal
- CSAG1: ENCODE-distal
- CTAG2: ENCODE-distal
- CTSH: ENCODE-distal
- CXADR: ENCODE-distal
- CYP3A43: ENCODE-proximal
- DCAF11: ENCODE-proximal
- DDAH2: ENCODE-proximal
- DEUP1 (deuterosome assembly protein 1): ENCODE-distal
- DHCR24: ENCODE-proximal
- DHRS2: ENCODE-proximal
- DHRS3: ENCODE-proximal
- DLK1: CollecTRI, ENCODE-distal, ExTRI, SIGNOR; PMID 12865419
- DNAH14: ENCODE-distal
- DNAJB3P (DnaJ heat shock protein family (Hsp40) member B3, pseudogene): ENCODE-proximal
- DNAJC6: ENCODE-distal
- DSCR4: ENCODE-distal
- DSCR8: ENCODE-distal
- DSP (desmoplakin): ENCODE-proximal
- DTD2: ENCODE-proximal
- DUSP6: ENCODE-proximal
- DYNC1H1: ENCODE-distal
- EAPP: ENCODE-proximal
- EFL1: ENCODE-proximal
- EFNA1: ENCODE-proximal
- EGLN1: ENCODE-proximal
- EGLN3: DoRothEA, ENCODE-distal, ReMap
- EIF3B (eukaryotic translation initiation factor 3 subunit B): ENCODE-distal
- ELL2: DoRothEA, ENCODE-proximal, ReMap
- ELOF1: ENCODE-proximal
- EOLA2: ENCODE-distal
- EPB41L2: DoRothEA, ENCODE-distal, ReMap
- ERBB2: ENCODE-proximal
- ERBB3: ENCODE-distal
- ETV4: ENCODE-proximal
- EVA1A: ENCODE-proximal
- EYA2: ENCODE-distal
- EZH2: ENCODE-distal
- F2: CollecTRI, DoRothEA, ENCODE-proximal, ExTRI, GEREDB, TFactS; PMID 12911579
- FABP1: ENCODE-proximal
- FAM50B: ENCODE-proximal
- FBXL18: ENCODE-proximal
- FBXO31: ENCODE-proximal
- FDFT1: ENCODE-distal
- FGA: ENCODE-proximal
- FGB: ENCODE-proximal
- FGFR2: DoRothEA, ENCODE-distal, ReMap
- FGG: ENCODE-proximal
- FGL1: CollecTRI, ENCODE-proximal, ExTRI; PMID 24093963
- FKBP9: ENCODE-distal
- FOXA1: ENCODE-proximal
- FOXA2: CollecTRI, ENCODE-proximal, ExTRI; PMID 10674400, 11891324, 12509444, 12865419, 15205324, 1732730, 18593902, 20820189 and 2 more
- FRAT1 (FRAT regulator of Wnt signaling pathway 1): ENCODE-proximal
- FRAT2: ENCODE-proximal
- FST: ENCODE-proximal
- FUT8: ENCODE-distal
- FZD2: ENCODE-distal
- G2E3: ENCODE-proximal
- GAGE1: ENCODE-distal
- GAGE12F: ENCODE-distal
- GAGE2C: ENCODE-distal
- GAGE2D (G antigen 2D): ENCODE-distal
- GAGE4: ENCODE-distal
- GATA1: ENCODE-distal
- GCG: ARACNe-GTEx, CollecTRI, DoRothEA, ExTRI, NTNU.Curated, TRRUST; PMID 10026208, 11773447, 11875061, 15828872, 21824254, 7776982, 8164696, 9121428
- GDF15: ENCODE-proximal
- GFER: CollecTRI, DoRothEA, Pavlidis2021, TRRUST; PMID 20382118
- GFM2: ENCODE-distal
- GMPS: ENCODE-distal
- GOLM1: ENCODE-proximal
- GOLPH3L: ENCODE-distal
- GPD1L: ENCODE-distal
- GPT2: ENCODE-proximal
- GRAMD1A: ENCODE-proximal
- GREB1: ENCODE-proximal
- GRHL3 (grainyhead like transcription factor 3): ENCODE-distal
- GSTO1: ENCODE-proximal
- GTF2H2: ENCODE-distal
- GTPBP2: ENCODE-distal
- GTSF1: ENCODE-distal
- H1-1: ENCODE-distal
- H1-3 (H1.3 linker histone, cluster member): ENCODE-distal
- H1-4: ENCODE-distal
- H1-6: ENCODE-distal
- H2AC1: ENCODE-distal
- H2AC6: ENCODE-distal
- H2AC8: ENCODE-distal
- H2BC18: ENCODE-distal
- H2BC21: ENCODE-distal
- H2BC5: ENCODE-distal
- H2BC6: ENCODE-distal
- H2BC9: ENCODE-distal
- H3C3: ENCODE-distal
- H4C9: ENCODE-distal
- HBA1 (hemoglobin subunit alpha 1): ENCODE-distal
- HBZ: ENCODE-distal
- HCFC1 (host cell factor C1): ENCODE-distal
- HDAC1: ENCODE-distal
- HEMGN: ENCODE-distal
- HEPH: ENCODE-distal
- HMGN4: ENCODE-proximal
- HNF1A: CollecTRI, ENCODE-proximal, ExTRI, NTNU.Curated; PMID 9685261
- HNF4A: CollecTRI, ENCODE-proximal, ExTRI, GEREDB; PMID 10674400, 9685261
- HNMT: DoRothEA, ENCODE-proximal, ReMap
- HNRNPA3: ENCODE-distal
- HNRNPR: ENCODE-distal
- HOXB9: ENCODE-distal
- HPX: ENCODE-proximal
- HS3ST5: ENCODE-distal
- ICAM2: ENCODE-distal
- ICAM4: ENCODE-distal
- ICAM5 (intercellular adhesion molecule 5): ENCODE-distal
- ID1: ENCODE-proximal
- IGFBP1: CollecTRI, ENCODE-proximal, ExTRI; PMID 7524494
- IGFBPL1: ENCODE-distal
- IL1R1: DoRothEA, ENCODE-proximal, ReMap
- IL2RG: ENCODE-distal
- INHA (inhibin subunit alpha): ENCODE-proximal
- INSIG1: ENCODE-distal
- INSIG2: ENCODE-proximal
- IPO5 (importin 5): ENCODE-distal
- IRF2BP2: ENCODE-proximal
- IRF2BPL (interferon regulatory factor 2 binding protein like): ENCODE-proximal
- IRS1 (insulin receptor substrate 1): ENCODE-proximal
- ITGB1BP1: ENCODE-distal
- ITIH2: ENCODE-proximal
- ITPRID2: ENCODE-distal
- KCNH2: ENCODE-distal
- KCTD20 (potassium channel tetramerization domain containing 20): ENCODE-distal
- KDM5B: ENCODE-distal
- KHDC4: ENCODE-distal
- KIZ: ENCODE-proximal
- KRT1: ENCODE-distal
- KRT39: ENCODE-proximal
- KRT5: ENCODE-distal
- KRT6A: ENCODE-distal
- KRT6C: ENCODE-distal
- KRT75: ENCODE-distal
- LATS1: ENCODE-distal
- LEPR: ENCODE-distal
- LGALS8: ENCODE-proximal
- LGR5: ENCODE-proximal
- LINC00242: ENCODE-proximal
- LRP10: ENCODE-proximal
- LRPPRC: ENCODE-distal
- LRRC61: ENCODE-distal
- LUZP2: ENCODE-distal
- LUZP4: ENCODE-distal
- MAD2L2: ENCODE-distal
- MAGEA12: ENCODE-distal
- MAGEA2B: ENCODE-distal
- MAGEA3: ENCODE-distal
- MAGEA6 (MAGE family member A6): ENCODE-distal
- MAGEA9B: ENCODE-distal
- MAGEB1: ENCODE-distal
- MAGEB2: ENCODE-distal
- MAN1A1: ENCODE-proximal
- MAP1LC3B: ENCODE-proximal
- MBL2: ENCODE-proximal
- MCM4: ENCODE-distal
- MDM2: ENCODE-distal
- MEIOB: ENCODE-distal
- MMP7 (matrix metallopeptidase 7): CollecTRI, DoRothEA, ExTRI, TRRUST; PMID 22268124
- MORN2: ENCODE-distal
- MSH2: ENCODE-proximal
- MSH5: ENCODE-proximal
- MSMB: ENCODE-proximal
- MTERF4: ENCODE-proximal
- MTF2: ENCODE-distal
- MTRNR2L4 (MT-RNR2 like 4 (pseudogene)): ENCODE-distal
- MTUS1: DoRothEA, ENCODE-proximal, ReMap
- MYADM: ENCODE-proximal
- MYB: ENCODE-distal
- MYEOV: ENCODE-distal
- MYL4 (myosin light chain 4): ENCODE-distal
- NAGLU: ENCODE-proximal
- NBR1: ENCODE-proximal
- NCKAP1: ENCODE-distal
- NCOA4: ENCODE-proximal
- NDC1: ENCODE-distal
- NEK10: DoRothEA, ENCODE-proximal, ReMap
- NFE2: ENCODE-distal
- NFE2L2: ENCODE-proximal
- NGEF: ENCODE-proximal
- NKX2-1: ARACNe-GTEx, CollecTRI, DoRothEA, TRRUST; PMID 23358112
- NMU: ENCODE-distal
- NOL4L: ENCODE-proximal
- NOP53: ENCODE-distal
- NOSTRIN: ENCODE-distal
- NOTCH3: ENCODE-distal
- NOTUM: ENCODE-distal
- NR0B2: CollecTRI, ENCODE-proximal, Pavlidis2021; PMID 26093302
- NR1D1: ENCODE-proximal
- NR5A2: CollecTRI, DoRothEA, GEREDB, TRRUST; PMID 11595170
- NSMAF (neutral sphingomyelinase activation associated factor): ENCODE-distal
- NUDT3: ENCODE-distal
- NUP153: ENCODE-distal
- NXPH2: ENCODE-distal
- OBSL1 (obscurin like cytoskeletal adaptor 1): ENCODE-proximal
- OLA1: ENCODE-distal
- ORC3: ENCODE-distal
- OSBPL10 (oxysterol binding protein like 10): DoRothEA, ENCODE-distal, ReMap
- OSBPL6: ENCODE-proximal
- PAGE1: ENCODE-distal
- PAH: ENCODE-proximal
- PAX6: CollecTRI, DoRothEA, TRRUST; PMID 22911885
- PBX1: DoRothEA, ENCODE-distal, ReMap
- PCBP1: DoRothEA, ENCODE-proximal, ReMap
- PCK1: CollecTRI, ENCODE-proximal, ExTRI; PMID 9199315
- PCSK5: ENCODE-distal
- PDIK1L: ENCODE-distal
- PGC: ENCODE-proximal
- PGM2: ENCODE-distal
- PHAF1: ENCODE-proximal
- PHLDB2: DoRothEA, ENCODE-proximal, ReMap
- PI3: CollecTRI, DoRothEA, ExTRI, HTRI, HTRIdb; PMID 21466784
- PICALM (phosphatidylinositol binding clathrin assembly protein): ENCODE-distal
- PIK3CG: ENCODE-distal
- PIM1: ENCODE-distal
- PKLR: ENCODE-distal
- PLD1: DoRothEA, ENCODE-proximal, ReMap
- PLEKHH2: ENCODE-proximal
- PLEKHM3: DoRothEA, ENCODE-proximal, ReMap
- PLXNB1: ENCODE-proximal
- POLR2B: ENCODE-distal
- PPIP5K2: ENCODE-distal
- PPP2R5C (protein phosphatase 2 regulatory subunit B'gamma): ENCODE-distal
- PRAME: ENCODE-distal
- PRKAR2B: ENCODE-distal
- PRKCB: ENCODE-distal
- PRM1: ENCODE-proximal
- PRM2 (protamine 2): ENCODE-proximal
- PRM3: ENCODE-proximal
- PROC: ENCODE-proximal
- PRRC1: ENCODE-distal
- PSMD1: ENCODE-proximal
- PSME1: ENCODE-distal
- PTK2B: DoRothEA, ENCODE-proximal, ReMap
- PTP4A3: ENCODE-distal
- PTPN4: DoRothEA, ENCODE-distal, ReMap
- PTPRS: ENCODE-distal
- RALGAPA1: ENCODE-proximal
- RASA4: ENCODE-distal
- RBM39: ENCODE-proximal
- RECQL5: ENCODE-distal
- RHD: ENCODE-distal
- RHOH: ENCODE-proximal
- RHOXF2: ENCODE-distal
- RHOXF2B: ENCODE-distal
- RIF1: ENCODE-distal
- RIPOR3: ENCODE-distal
- RMI2: ENCODE-distal
- RNASE4: ENCODE-proximal
- RNASE8: ENCODE-proximal
- RND2: ENCODE-distal
- RNF213: ENCODE-proximal
- RO60: ENCODE-distal
- ROCK2: ENCODE-proximal
- RPL13A: ENCODE-distal
- RPL9P8: ENCODE-distal
- RRBP1: ENCODE-proximal
- RXFP4: ENCODE-proximal
- S100P: ENCODE-proximal
- SAMSN1: ENCODE-distal
- SAP130: ENCODE-distal
- SARM1: ENCODE-proximal
- SAXO2: ENCODE-proximal
- SCG3: ENCODE-distal
- SCIMP: ENCODE-proximal
- SDC4: ENCODE-proximal
- SDE2: ENCODE-distal
- SEBOX (SEBOX homeobox): ENCODE-proximal
- SEC16A: ENCODE-distal
- SELENOP: ENCODE-proximal
- SEMA4G: ENCODE-proximal
- SEPHS2: ENCODE-proximal
- SEPTIN9: DoRothEA, ENCODE-proximal, ReMap
- SERPINA1: ENCODE-distal, ENCODE-proximal
- SERPINA11: ENCODE-proximal
- SERPINA6: ENCODE-proximal
- SERPINC1: CollecTRI, DoRothEA, TRRUST; PMID 8910619
- SERPIND1: ENCODE-proximal
- SERPINF2 (serpin family F member 2): ENCODE-proximal
- SH3YL1: ENCODE-proximal
- SKP1: ENCODE-distal
- SLC13A3: ENCODE-distal
- SLC17A2: ENCODE-proximal
- SLC17A9: ENCODE-proximal
- SLC39A5: ENCODE-distal
- SLC40A1: ENCODE-distal
- SLC43A3: ENCODE-distal
- SLC45A4: ENCODE-proximal
- SLC4A1: ENCODE-distal
- SLC50A1: ENCODE-proximal
- SLC7A5P2: ENCODE-proximal
- SLCO1B3: CollecTRI, DoRothEA, ExTRI, GEREDB, NTNU.Curated, SIGNOR, TRRUST; PMID 14739090, 16741617
- SMAP2: ENCODE-distal
- SMARCA1: ENCODE-proximal
- SMYD3: DoRothEA, ENCODE-distal, ReMap
- SNRNP200: ENCODE-distal
- SNTB1 (syntrophin beta 1): ENCODE-proximal
- SOCS2: ENCODE-distal
- SORBS2: DoRothEA, ENCODE-proximal, ReMap
- SORBS3: ENCODE-proximal
- SOX12: ENCODE-proximal
- SOX14: CollecTRI, DoRothEA, ExTRI, GEREDB, TRRUST; PMID 20074681
- SP5: ENCODE-proximal
- SPATA2: ENCODE-proximal
- SPATS2L: DoRothEA, ENCODE-proximal, ReMap
- SPINK1: ENCODE-proximal
- SPIRE2: ENCODE-proximal
- SPN: ENCODE-distal
- SPRED2: DoRothEA, ENCODE-proximal, ReMap
- SRARP: ENCODE-proximal
- SRPK2: ENCODE-distal
- SRRM1: ENCODE-distal
- ST6GALNAC1: ENCODE-distal
- STAR: ENCODE-distal
- STAT5A: ENCODE-distal
- STAT5B: ENCODE-distal
- STOM: ENCODE-proximal
- STRN3: ENCODE-proximal
- SUDS3 (SIN3A corepressor complex component SDS3): ENCODE-distal
- SULT1B1: ENCODE-distal
- SUN5: ENCODE-proximal
- SYN3: ENCODE-proximal
- SYNJ2: DoRothEA, ENCODE-proximal, ReMap
- TBC1D8: DoRothEA, ENCODE-distal, ReMap
- TBX4: ENCODE-proximal
- TCF7L2: CollecTRI, DoRothEA, ReMap, TRRUST; PMID 22951069
- TEX15: ENCODE-distal
- TF: ENCODE-proximal
- TFF1: ARACNe-GTEx, CollecTRI, DoRothEA, TRRUST; PMID 10073575
- TGFBR2: ENCODE-proximal
- TGIF1: ENCODE-proximal
- TKTL1: ENCODE-distal
- TLE1: DoRothEA, ENCODE-proximal, ReMap
- TM4SF1: ENCODE-proximal
- TMC7: ENCODE-proximal
- TMEM123: ENCODE-proximal
- TMEM126B: ENCODE-distal
- TMEM209 (transmembrane protein 209): ENCODE-distal
- TMEM212: ENCODE-proximal
- TOMM40L: ENCODE-proximal
- TP53BP2: ENCODE-distal
- TP53INP2: ENCODE-proximal
- TPM1: ENCODE-distal
- TPO: CollecTRI, DoRothEA, ExTRI, TRRUST; PMID 8602863
- TRIB1: ENCODE-proximal
- TRIM44: ENCODE-proximal
- TSPAN8: ENCODE-proximal
- TTC3: ENCODE-proximal
- TTR: ARACNe-GTEx, CollecTRI, DoRothEA, ENCODE-distal, ENCODE-proximal, ExTRI, NTNU.Curated, TFe; PMID 20735474, 7925656, 8931989, 9512550
- UBAC1: ENCODE-distal
- UBAP2L: ENCODE-distal
- UBASH3A: ENCODE-distal
- UGT2B10: ENCODE-proximal
- UGT2B7: ENCODE-proximal
- UNC13A: ENCODE-distal
- USP20: ENCODE-distal
- USP44 (ubiquitin specific peptidase 44): ENCODE-distal
- USP9X: ENCODE-distal
- UTP14C: ENCODE-proximal
- VAMP5: ENCODE-proximal
- VAT1L: ENCODE-distal
- VCX: ENCODE-distal
- VCX3B: ENCODE-distal
- VPS13A: ENCODE-proximal
- VTN: ENCODE-proximal
- VWDE: ENCODE-distal
- YES1: ENCODE-distal
- YIPF4 (Yip1 domain family member 4): ENCODE-proximal
- ZBTB35: ENCODE-distal
- ZFAND2A: ENCODE-proximal
- ZMYND8: DoRothEA, ENCODE-proximal, ReMap
- ZNF175: ENCODE-distal
- ZNF217: ENCODE-proximal
- ZNF460: ENCODE-distal
- ZNF587: ENCODE-distal
- ZNF805: ENCODE-distal
- ZNF808: ENCODE-distal
- ZNRF1: ENCODE-proximal
